Fibrillin-1 (gene FBN1, UniProt P35555, HMDBP07679, locus 15q21.1)

Organism: Homo sapiens
Location: Secreted; extracellular space; extracellular matrix
General function: Involved in calcium ion binding
Specific function: Fibrillins are structural components of 10-12 nm extracellular calcium-binding microfibrils, which occur either in association with elastin or in elastin-free bundles. Fibrillin-1- containing microfibrils provide long-term force bearing structural support
Domains: EGF_CA (PF07645), TB (PF00683)

Associated metabolites
Calcium; Elastin; TGF-beta

Gene Ontology
Component: proteinaceous extracellular matrix; extracellular matrix; extracellular region part
Function: cation binding; extracellular matrix structural constituent; structural molecule activity; calcium ion binding; binding; metal ion binding; ion binding

References
PMID 19159218, PMID 15489334, PMID 8364578, PMID 15221638, PMID 7691719, PMID 1852207, PMID 1852206, PMID 8430317, PMID 1860873, PMID 15165854, PMID 9362480, PMID 8568869, PMID 8653794, PMID 8594563, PMID 9016526, PMID 9401003, PMID 10633129, PMID 12203987, PMID 2739055, PMID 1852208, PMID 1301946, PMID 1569206, PMID 8406497, PMID 8504310, PMID 8281141, PMID 7977366, PMID 8188302, PMID 8004112, PMID 8040326, PMID 8071963, PMID 7870075, PMID 8136837, PMID 7762551, PMID 7611299, PMID 7738200, PMID 8882780, PMID 8863159, PMID 9254848, PMID 9150726, PMID 9338581, PMID 9338588, PMID 8988160, PMID 9837823, PMID 9452085, PMID 10694921, PMID 10441597, PMID 10425041, PMID 11700157, PMID 12203992, PMID 11826022, PMID 12525539, PMID 14695540, PMID 15161917, PMID 16222657, PMID 16220557